# Phenylethylamine Metabolism (SMP0002041, PW002027)

Organism: Escherichia coli
Category: Metabolite Pathway / Metabolic

## Description
The process of phenylethylamine metabolism starts with 2-phenylethylamine interacting with an oxygen molecule and a water molecule in the periplasmic space through a phenylethylamine oxidase. This reaction results in the release of a hydrogen peroxide, ammonium and phenylacetaldehyde. Phenylacetaldehyde is introduced into the cytosol and degraded into phenylacetate by reaction with a phenylacetaldehyde dehydrogenase. This reaction involves phenylacetaldehyde interacting with NAD, and a water molecule and then resulting in the release of NADH, and 2 hydrogen ion. Phenylacetate is then degraded. The first step involves phenylacetate interacting with an coenzyme A and an ATP driven phenylacetate-CoA ligase resulting in the release of a AMP, a diphosphate and a phenylacetyl-CoA. This resulting compound the interacts with a hydrogen ion, NADPH, and oxygen molecule through a ring 1,2-phenylacetyl-CoA epoxidase protein complex resulting in the release of a water molecule, an NADP and a 2-(1,2-epoxy-1,2-dihydrophenyl)acetyl-CoA. This compound is then metabolized by a ring 1,2 epoxyphenylacetyl-CoA isomerase resulting in a 2-oxepin-2(3H)-ylideneacetyl-CoA. This compound is then hydrolated through a oxepin-CoA hydrolase resulting in a 3-oxo-5,6-didehydrosuberyl-CoA semialdehyde. This commpound then interacts with a water molecule and NADP driven 3-oxo-5,6-dehydrosuberyl-CoA semialadehyde dehydrogenase resulting in 2 hydrogen ions, a NADPH and a 3-oxo-5,6-didehydrosuberyl-CoA. The resulting compound interacts with a coenzyme A and a 3-oxo-5,6 dehydrosuberyl-CoA thiolase resulting in an acetyl-CoA and a 2,3-didehydroadipyl-CoA. This resulting compound is the hydrated by a 2,3-dehydroadipyl-CoA hydratas resulting in a 3-hydroxyadipyl-CoA whuch is dehydrogenated through an NAD driven 3-hydroxyadipyl-CoA dehydrogenase resulting in a NADH, a hydrogen ion and a 3-oxoadipyl-CoA. The latter compound then interacts with conezyme A through a beta-ketoadipyl-CoA thiolase resulting in an acetyl-CoA and a succinyl-CoA. The succinyl-CoA is then integrated into the TCA cycle.

## Reactions
1. Water + Oxygen + Phenylethylamine => Hydrogen peroxide + Ammonium + Phenylacetaldehyde; catalysed by copper-containing amine oxidase (tynA); EC 1.4.3.21
2. Transport: Phenylacetaldehyde [Periplasmic Space] => Phenylacetaldehyde [Cytosol]
3. Water + Phenylacetaldehyde + NAD => NADH + Hydrogen Ion + Phenylacetic acid; catalysed by phenylacetaldehyde dehydrogenase (feaB); EC 1.2.1.39
4. Coenzyme A + Phenylacetic acid + Adenosine triphosphate => Adenosine monophosphate + Pyrophosphate + Phenylacetyl-CoA; catalysed by Phenylacetate-coenzyme A ligase (paaK); EC 6.2.1.30
5. Hydrogen Ion + Oxygen + NADPH + Phenylacetyl-CoA => 2-(1,2-Epoxy-1,2-dihydrophenyl)acetyl-CoA + Water + NADP; catalysed by ring 1,2-phenylacetyl-CoA epoxidase (paaA, paaB, paaE, paaC); EC 1.-.-.-
6. 2-(1,2-Epoxy-1,2-dihydrophenyl)acetyl-CoA => 2-Oxepin-2(3H)-ylideneacetyl-CoA; catalysed by predicted ring 1,2-epoxyphenylacetyl-CoA isomerase (oxepin-CoA forming) (paaG, paaF); EC 5.3.3.18
7. 2-Oxepin-2(3H)-ylideneacetyl-CoA + Water => 3-Oxo-5,6-dehydrosuberyl-CoA semialdehyde; catalysed by Protein maoC (paaZ); EC 3.3.2.12
8. 3-Oxo-5,6-dehydrosuberyl-CoA semialdehyde + Water + NADP => Hydrogen Ion + NADPH + 3-Oxo-5,6-dehydrosuberyl-CoA; catalysed by Protein maoC (paaZ)
9. Coenzyme A + 3-Oxo-5,6-dehydrosuberyl-CoA => 2,3-didehydroadipyl-CoA + Acetyl-CoA; catalysed by Beta-ketoadipyl-CoA thiolase (paaJ); EC 2.3.1.174
10. 2,3-didehydroadipyl-CoA + Water => 3-Hydroxyadipyl-CoA; catalysed by PaaF-PaaG hydratase-isomerase complex (paaG, paaF); EC 5.3.3.18
11. 3-Hydroxyadipyl-CoA + NAD => NADH + Hydrogen Ion + 3-Oxoadipyl-CoA; catalysed by Probable 3-hydroxybutyryl-CoA dehydrogenase (paaH); EC 1.1.1.-
12. Coenzyme A + 3-Oxoadipyl-CoA => Succinyl-CoA + Acetyl-CoA; catalysed by Beta-ketoadipyl-CoA thiolase (paaJ)

## Proteins
Phenylacetic acid degradation protein paaB (paaB, P76078); Phenylacetaldehyde dehydrogenase (feaB, P80668); Protein maoC (paaZ, P77455); Phenylacetic acid degradation protein paaA (paaA, P76077); Phenylacetic acid degradation protein paaC (paaC, P76079); Beta-ketoadipyl-CoA thiolase (paaJ, P0C7L2); Phenylacetate-coenzyme A ligase (paaK, P76085); Probable 3-hydroxybutyryl-CoA dehydrogenase (paaH, P76083); Probable enoyl-CoA hydratase paaF (paaF, P76082); Probable phenylacetic acid degradation NADH oxidoreductase paaE (paaE, P76081); Primary amine oxidase (tynA, P46883); Probable enoyl-CoA hydratase paaG (paaG, P77467)

## Metabolites
2,3-didehydroadipyl-CoA; 2-(1,2-Epoxy-1,2-dihydrophenyl)acetyl-CoA; 2-Oxepin-2(3H)-ylideneacetyl-CoA; 3-Hydroxyadipyl-CoA; 3-Oxo-5,6-dehydrosuberyl-CoA; 3-Oxo-5,6-dehydrosuberyl-CoA semialdehyde; 3-Oxoadipyl-CoA; Acetyl-CoA; Adenosine monophosphate; Adenosine triphosphate; Ammonium; Coenzyme A; Hydrogen Ion; Hydrogen peroxide; NAD; NADH; NADP; NADPH; Oxygen; Phenylacetaldehyde; Phenylacetic acid; Phenylacetyl-CoA; Phenylethylamine; Pyrophosphate; Succinyl-CoA; Water

## References
PMID 9109378, PMID 3309152, PMID 23913322, PMID 8591028, PMID 8647101, PMID 9097039, PMID 9043126, PMID 9748275, PMID 9278503, PMID 16738553